H2AX complex, isolated from cells without IR exposure

Organism: Homo sapiens

Subunits:
Calmodulin-1 (CALM1, UniProt P0DP23). Calmodulin mediates the control of a large number of enzymes, ion channels, aquaporins and other proteins through calcium-binding. Among the enzymes to be stimulated by the calmodulin-calcium complex are a number of protein kinases and phosphatases. Together with CCP110 and centrin, is involved in a genetic pathway that regulates the centrosome cycle and progression through cytokinesis (PubMed:16760425). Mediates calcium-dependent inactivation of CACNA1C (PubMed:26969752). Positively regulates calcium-activated potassium channel activity of KCNN2 (PubMed:27165696).
Calreticulin (CALR, UniProt P27797). Molecular calcium-binding chaperone promoting folding, oligomeric assembly and quality control in the ER via the calreticulin/calnexin cycle. This lectin interacts transiently with almost all of the monoglucosylated glycoproteins that are synthesized in the ER. Interacts with the DNA-binding domain of NR3C1 and mediates its nuclear export
Eukaryotic translation initiation factor 3 subunit L (EIF3L, UniProt Q9Y262). Component of the eukaryotic translation initiation factor 3 (eIF-3) complex, which is required for several steps in the initiation of protein synthesis. The eIF-3 complex associates with the 40S ribosome and facilitates the recruitment of eIF-1, eIF-1A, eIF-2:GTP:methionyl-tRNAi and eIF-5 to form the 43S preinitiation complex (43S PIC). The eIF-3 complex stimulates mRNA recruitment to the 43S PIC and scanning of the mRNA for AUG recognition. The eIF-3 complex is also required for disassembly and recycling of post-termination ribosomal complexes and subsequently prevents premature joining of the 40S and 60S ribosomal subunits prior to initiation.
Histone H2AX (H2AFX, UniProt P16104). Variant histone H2A which replaces conventional H2A in a subset of nucleosomes. Nucleosomes wrap and compact DNA into chromatin, limiting DNA accessibility to the cellular machineries which require DNA as a template. Histones thereby play a central role in transcription regulation, DNA repair, DNA replication and chromosomal stability. DNA accessibility is regulated via a complex set of post-translational modifications of histones, also called histone code, and nucleosome remodeling. Required for checkpoint-mediated arrest of cell cycle progression in response to low doses of ionizing radiation and for efficient repair of DNA double strand breaks (DSBs) specifically when modified by C-terminal phosphorylation.
Histone H4 (HIST1H4A, UniProt P62805). Core component of nucleosome. Nucleosomes wrap and compact DNA into chromatin, limiting DNA accessibility to the cellular machineries which require DNA as a template. Histones thereby play a central role in transcription regulation, DNA repair, DNA replication and chromosomal stability. DNA accessibility is regulated via a complex set of post-translational modifications of histones, also called histone code, and nucleosome remodeling.
Histone H2B type 3-B (HIST3H2BB, UniProt Q8N257). Core component of nucleosome. Nucleosomes wrap and compact DNA into chromatin, limiting DNA accessibility to the cellular machineries which require DNA as a template. Histones thereby play a central role in transcription regulation, DNA repair, DNA replication and chromosomal stability. DNA accessibility is regulated via a complex set of post-translational modifications of histones, also called histone code, and nucleosome remodeling.
Heterogeneous nuclear ribonucleoprotein R (HNRNPR, UniProt O43390). Component of ribonucleosomes, which are complexes of at least 20 other different heterogenious nuclear ribonucleoproteins (hnRNP). hnRNP play an important role in processing of precursor mRNA in the nucleus.
Endoplasmic reticulum chaperone BiP (HSPA5, UniProt P11021), EC 3.6.4.10. Endoplasmic reticulum chaperone that plays a key role in protein folding and quality control in the endoplasmic reticulum lumen (PubMed:2294010, PubMed:23769672, PubMed:23990668, PubMed:28332555). Involved in the correct folding of proteins and degradation of misfolded proteins via its interaction with DNAJC10/ERdj5, probably to facilitate the release of DNAJC10/ERdj5 from its substrate (By similarity). Acts as a key repressor of the ERN1/IRE1-mediated unfolded protein response (UPR) (PubMed:1550958, PubMed:19538957). In the unstressed endoplasmic reticulum, recruited by DNAJB9/ERdj4 to the luminal region of ERN1/IRE1, leading to disrupt the dimerization of ERN1/IRE1, thereby inactivating ERN1/IRE1 (By similarity). Accumulation of misfolded protein in the endoplasmic reticulum causes release of HSPA5/BiP from ERN1/IRE1, allowing homodimerization and subsequent activation of ERN1/IRE1 (By similarity).
Nucleophosmin (NPM1, UniProt P06748). Involved in diverse cellular processes such as ribosome biogenesis, centrosome duplication, protein chaperoning, histone assembly, cell proliferation, and regulation of tumor suppressors p53/TP53 and ARF. Binds ribosome presumably to drive ribosome nuclear export. Associated with nucleolar ribonucleoprotein structures and bind single-stranded nucleic acids. Acts as a chaperonin for the core histones H3, H2B and H4. Stimulates APEX1 endonuclease activity on apurinic/apyrimidinic (AP) double-stranded DNA but inhibits APEX1 endonuclease activity on AP single-stranded RNA. May exert a control of APEX1 endonuclease activity within nucleoli devoted to repair AP on rDNA and the removal of oxidized rRNA molecules. In concert with BRCA2, regulates centrosome duplication. Regulates centriole duplication: phosphorylation by PLK2 is able to trigger centriole replication. Negatively regulates the activation of EIF2AK2/PKR and suppresses apoptosis through inhibition of EIF2AK2/PKR autophosphorylation.
Polyadenylate-binding protein 1 (PABPC1, UniProt P11940). Binds the poly(A) tail of mRNA, including that of its own transcript. May be involved in cytoplasmic regulatory processes of mRNA metabolism such as pre-mRNA splicing. Its function in translational initiation regulation can either be enhanced by PAIP1 or repressed by PAIP2. Can probably bind to cytoplasmic RNA sequences other than poly(A) in vivo. Involved in translationally coupled mRNA turnover. Implicated with other RNA-binding proteins in the cytoplasmic deadenylation/translational and decay interplay of the FOS mRNA mediated by the major coding-region determinant of instability (mCRD) domain. Involved in regulation of nonsense-mediated decay (NMD) of mRNAs containing premature stop codons; for the recognition of premature termination codons (PTC) and initiation of NMD a competitive interaction between UPF1 and PABPC1 with the ribosome-bound release factors is proposed.
Lupus La protein (SSB, UniProt P05455). Binds to the 3' poly(U) terminus of nascent RNA polymerase III transcripts, protecting them from exonuclease digestion and facilitating their folding and maturation.
FACT complex subunit SSRP1 (SSRP1, UniProt Q08945). Component of the FACT complex, a general chromatin factor that acts to reorganize nucleosomes. The FACT complex is involved in multiple processes that require DNA as a template such as mRNA elongation, DNA replication and DNA repair. During transcription elongation the FACT complex acts as a histone chaperone that both destabilizes and restores nucleosomal structure. It facilitates the passage of RNA polymerase II and transcription by promoting the dissociation of one histone H2A-H2B dimer from the nucleosome, then subsequently promotes the reestablishment of the nucleosome following the passage of RNA polymerase II. The FACT complex is probably also involved in phosphorylation of 'Ser-392' of p53/TP53 via its association with CK2 (casein kinase II). Binds specifically to double-stranded DNA and at low levels to DNA modified by the antitumor agent cisplatin. May potentiate cisplatin-induced cell death by blocking replication and repair of modified DNA. Also acts as a transcriptional coactivator for p63/TP63.
FACT complex subunit SPT16 (SUPT16H, UniProt Q9Y5B9). Component of the FACT complex, a general chromatin factor that acts to reorganize nucleosomes. The FACT complex is involved in multiple processes that require DNA as a template such as mRNA elongation, DNA replication and DNA repair. During transcription elongation the FACT complex acts as a histone chaperone that both destabilizes and restores nucleosomal structure. It facilitates the passage of RNA polymerase II and transcription by promoting the dissociation of one histone H2A-H2B dimer from the nucleosome, then subsequently promotes the reestablishment of the nucleosome following the passage of RNA polymerase II. The FACT complex is probably also involved in phosphorylation of 'Ser-392' of p53/TP53 via its association with CK2 (casein kinase II).